Neutrophil aggregation following injury enabled by pik3cd Drer
Organism: Danio rerio
Type: Gene Ontology causal activity model
Gene products: pik3cd

Activities:
1. activity of pik3cd [PMID 36805642]
   is causally upstream of or within neutrophil aggregation [PMID 36805642]